Type: protein
Organism: Homo sapiens

Curated causal relations that act on it:
1. SIK2 (Serine/threonine-protein kinase SIK2) down-regulates [this protein] (indirect).
  Evidence (PMID 24841198; Mus musculus): Moreover, SIK2 was shown to down-regulate the [this protein] (ChREBP)-mediated lipogenesis in hepatocytes through the inhibitory phosphorylation of p300/Ser89 and to prevent steatosis in mice
2. AMP (small molecule) down-regulates the activity of [this protein] by chemical inhibition.
  Evidence (PMID 26984404; Rattus norvegicus): We discovered that protein-free extracts of high fat-fed livers contained, in addition to ketone bodies, a new metabolite, identified as AMP, which specifically activates the interaction between ChREBP and 14-3-3.
3. AMPK (complex: PRKAB2, PRKAG1, PRKAA2, PRKAA1, PRKAG3, PRKAG2, PRKAB1) down-regulates [this protein] by phosphorylation at Ser556 (LLRSPGsPQETVPE).
  Evidence (PMID 11724780; Rattus norvegicus): These results strongly suggested that the fatty acid inhibition of glucose-induced l-PK transcription resulted from AMPK phosphorylation of ChREBP at Ser568, which inactivated the DNA binding activity.
  Evidence (PMID 21892142; Rattus norvegicus): AMPK has also been suggested to phosphorylate the glucose-sensitive transcription factor ChREBP89 which dictates expression of an overlapping lipogenic gene signature with Srebp1
4. PRKAA1 (5'-AMP-activated protein kinase catalytic subunit alpha-1) down-regulates [this protein] by phosphorylation; acting in AMPK.
  Evidence (PMID 21892142; Homo sapiens): Ampk has also been suggested to phosphorylate the glucose-sensitive transcription factor chrebpthe dna binding activity, as assayed in a gel-shift assay of the truncated chrebp, was gradually inactivated with time by treatment with ampk
  Evidence (PMID 11724780; Homo sapiens): Ampk has also been suggested to phosphorylate the glucose-sensitive transcription factor chrebpthe dna binding activity, as assayed in a gel-shift assay of the truncated chrebp, was gradually inactivated with time by treatment with ampk
5. 14-3-3 (protein family: YWHAQ, YWHAB, SFN, YWHAG, YWHAE, YWHAZ, YWHAH) down-regulates the activity of [this protein] by relocalization.
  Evidence (PMID 26984404; Rattus norvegicus): AMP inhibits the nuclear localization of ChREBP through an allosteric activation of ChREBP/14-3-3 interactions

Regulated entity: MLXIPL
Identifier: Q9NP71
Protein name: Carbohydrate-responsive element-binding protein